Reaction catalysed:
- 4'-O-methylnorbelladine + reduced [NADPH--hemoprotein reductase] + O2 = (10bS,4aR)-noroxomaritidine + oxidized [NADPH--hemoprotein reductase] + 2 H2O + H(+)
- 4'-O-methylnorbelladine + reduced [NADPH--hemoprotein reductase] + O2 = (10bR,4aS)-noroxomaritidine + oxidized [NADPH--hemoprotein reductase] + 2 H2O + H(+)
Rhea reactions: 4'-O-methylnorbelladine + reduced [NADPH--hemoprotein reductase] + O2 = (10bR,4aS)-noroxomaritidine + oxidized [NADPH--hemoprotein reductase] + 2 H2O + H(+) (RHEA:51260); 4'-O-methylnorbelladine + reduced [NADPH--hemoprotein reductase] + O2 = (10bS,4aR)-noroxomaritidine + oxidized [NADPH--hemoprotein reductase] + 2 H2O + H(+) (RHEA:51264)
Cofactors recorded on its proteins: heme (5)
Pathways recorded on its proteins:
- Alkaloid biosynthesis (6)

Swiss-Prot proteins (5 in 2 organisms):
- Narcissus aff. pseudonarcissus MK-2014 (Daffodil): Cyp96T1 (A0A140IL90), Cyp96T2 (A0A140IL91), Cyp96T3 (A0A140IL92)
- Narcissus pseudonarcissus (Daffodil): Cyp96T1 (A0A2H5AJ00), Cyp96T2 (A0A2H5AIZ9)

This is EC 1.14.19.50, noroxomaritidine synthase.
Other names: CYP96T1
Class: Oxidoreductases (EC 1.-.-.-) > Acting on paired donors, with incorporation or reduction of molecular oxygen. The oxygen incorporated need not be derived from O2 (EC 1.14.-.-) > With oxidation of a pair of donors resulting in the reduction of molecular oxygen to two molecules of water (EC 1.14.19.-)
Comments:
- The enzyme, characterized from Narcissus aff pseudonarcissus (daffodil), forms the two enantiomers of the Amaryllidacea alkaloid noroxomaritidine by catalyzing intramolecular oxidative para-para' phenol coupling.
- The oxidation involves molecular oxygen without its incorporation into the product.
